# VIP
Type: peptide

Targets:
1. PAC1 receptor [Adcyap1r1] (agonist; pEC50 7.1; rat; PMID 7774670)
2. PAC1 receptor [ADCYAP1R1] (agonist; pIC50 6.0; human; PMID 11931347)
3. PAC1 receptor [Adcyap1r1] (agonist; pKi 5.5; rat; PMID 7774670)
4. PAC1 receptor [ADCYAP1R1] (agonist; pKi 6.3; human; PMID 10583729)
5. PAC1 receptor [Adcyap1r1] (agonist; pKi 5.8; rat; PMID 7774670)
6. PAC1 receptor [ADCYAP1R1] (agonist; pEC50 6.4; human; PMID 16930633)
7. PAC1 receptor [ADCYAP1R1] (agonist; pKi 8.4; human; PMID 10583729)
8. PAC1 receptor [ADCYAP1R1] (agonist; pEC50 7.8; human; PMID 16930633)
9. PAC1 receptor [ADCYAP1R1] (agonist; pEC50 8.7; human; PMID 10583729)
10. PAC1 receptor [ADCYAP1R1] (agonist; pEC50 6.0; human; PMID 11931347)
11. PAC1 receptor [Adcyap1r1] (agonist; pIC50 5.7; rat; PMID 9437714)
12. PAC1 receptor [ADCYAP1R1] (agonist; pKi 6.0; human; PMID 10583729)
13. PAC1 receptor [ADCYAP1R1] (agonist; pEC50 6.4; human; PMID 10583729)
14. PAC1 receptor [ADCYAP1R1] (agonist; pEC50 6.7; human; PMID 10583729)
15. secretin receptor [Sctr] (agonist; pIC50 6.2; rat; PMID 9437714)
16. secretin receptor [SCTR] (agonist, partial agonist; pIC50 5.4; human; PMID 1646711)
17. VPAC1 receptor [VIPR1] (agonist; pEC50 8.9; human; PMID 9152366)
18. VPAC1 receptor [Vipr1] (agonist; pIC50 9.0; rat; PMID 9928018)
19. VPAC1 receptor [VIPR1] (agonist; pEC50 9.4; human; PMID 10801840)
20. VPAC1 receptor [VIPR1] (agonist; pEC50 10.0; human; PMID 16930633)
21. VPAC1 receptor [VIPR1] (agonist; pKi 9.7; human; PMID 8074647)
22. VPAC1 receptor [VIPR1] (agonist; pKi 9.8; human; PMID 8074647)
23. VPAC1 receptor [VIPR1] (agonist; pKi 9.1; human; PMID 8074647)
24. VPAC1 receptor [VIPR1] (agonist; pKi 9.1; human; PMID 8390245)
25. VPAC1 receptor [VIPR1] (agonist; pEC50 9.3; human; PMID 10570056)
26. VPAC1 receptor [VIPR1] (agonist; pIC50 9.3; human; PMID 10570056)
27. VPAC1 receptor [Vipr1] (agonist; pIC50 8.7; rat; PMID 9726637)
28. VPAC1 receptor [VIPR1] (agonist; pIC50 8.7; human; PMID 9726637)
29. VPAC1 receptor [VIPR1] (agonist; pIC50 8.7; human; PMID 9928018)
30. VPAC1 receptor [VIPR1] (agonist; pKi 9.0; human; PMID 10801840)
31. VPAC1 receptor [VIPR1] (agonist; pKi 8.5; human; PMID 9152366)
32. VPAC1 receptor [VIPR1] (agonist; pKi 8.9; human; PMID 9454823)
33. VPAC1 receptor [VIPR1] (agonist; pKi 9.0; human; PMID 8791009)
34. VPAC1 receptor [VIPR1] (agonist; pEC50 8.5; human; PMID 11931347)
35. VPAC1 receptor [VIPR1] (agonist; pIC50 8.0; human; PMID 11931347)
36. VPAC1 receptor [VIPR1] (agonist; pEC50 7.9; human; PMID 16930633)
37. VPAC1 receptor [VIPR1] (agonist; pIC50 8.7; human; PMID 9437714)
38. VPAC1 receptor [Vipr1] (agonist; pIC50 8.7; rat; PMID 9437714)
39. VPAC2 receptor [VIPR2] (agonist; pIC50 8.5; human; PMID 10570056)
40. VPAC2 receptor [Vipr2] (agonist; pIC50 8.0; rat; PMID 9726637)
41. VPAC2 receptor [VIPR2] (agonist; pEC50 7.8; human; PMID 10570056)
42. VPAC2 receptor [VIPR2] (agonist; pEC50 9.2; human; PMID 16930633)
43. VPAC2 receptor [VIPR2] (agonist; pIC50 8.0; human; PMID 9726637)
44. VPAC2 receptor [Vipr2] (agonist; pIC50 8.4; rat; PMID 9928018)
45. VPAC2 receptor [VIPR2] (agonist; pIC50 8.5; human; PMID 9928018)
46. VPAC2 receptor [VIPR2] (agonist; pEC50 9.3; human; PMID 10801840)
47. VPAC2 receptor [VIPR2] (agonist; pKi 8.8; human; PMID 10801840)
48. VPAC2 receptor [VIPR2] (agonist; pEC50 7.9; human; PMID 9152366)
49. VPAC2 receptor [VIPR2] (agonist; pKi 7.8; human; PMID 9152366)
50. VPAC2 receptor [VIPR2] (agonist; pKi 8.7; human; PMID 9454823)
51. VPAC2 receptor [VIPR2] (agonist; pIC50 7.7; human; PMID 11931347)
52. VPAC2 receptor [VIPR2] (agonist; pEC50 7.3; human; PMID 16930633)
53. VPAC2 receptor [VIPR2] (agonist; pIC50 8.3; human; PMID 9437714)
54. VPAC2 receptor [Vipr2] (agonist; pIC50 8.4; rat; PMID 9437714)
55. VPAC2 receptor [VIPR2] (agonist; pEC50 8.5; human; PMID 11931347)